Text mining of the figure suggests these Homo sapiens genes: CRK, MAPK14, MAPK1, AIMP2, GRAP2, AHSA1, POLDIP2, MAPK11, MAPK12, MAPK13, MAPK3, MAPK8, MAPK9, NFKB1, MMP9

Caption: Scheme of the JEV-mediated signalling pathways linked to matrix metalloproteinase (MMP-9) expression in brain astrocytes. Japanese encephalitis virus (JEV)-induced MMP-9 expression is mediated through NADPH oxidase/reactive oxygen species (ROS)/MAPKs leading to NF-κB activation. This signalling pathway might contribute to sustained expression of MMP-9 which is implicated in brain inflammation. Moreover, JEV may induce expression of some cytokines, including IL-1α, IL-β, TNF-α and IFN-γ in rat brain astrocytes-1 cells.
Paper: Japanese encephalitis virus induces matrix metalloproteinase-9 in rat brain astrocytes via NF-κB signalling dependent on MAPKs and reactive oxygen species. Wei-Hsuan Tung, et al. Br J Pharmacol. 2010 Dec;161(7):1566-1583. PMC3010568, F10
Pathway figure: Scheme of the JEV-mediated signalling pathways linked to matrix metalloproteinase (MMP-9) expression in brain astrocytes
